N(7)-methylguanine-tRNA biosynthesis in Aspergillus fumigatus (strain CBS 144.89 / FGSC A1163 / CEA10) (Neosartorya fumigata)

Class: tRNA modification

Member: tRNA (guanine-N(7)-)-methyltransferase, gene trm8, UniProt B0Y4I9, EC 2.1.1.33
  guanosine(46) in tRNA + S-adenosyl-L-methionine = N(7)-methylguanosine(46) in tRNA + S-adenosyl-L-homocysteine [RHEA:42708]
  Location: Nucleus
  Evidence for the pathway: by sequence model
Member: tRNA (guanine-N(7)-)-methyltransferase non-catalytic subunit trm82, gene trm82, UniProt B0XNT4
  Location: Nucleus
  Function: Required for the formation of N(7)-methylguanine at position 46 (m7G46) in tRNA. In the complex, it is required to stabilize and induce conformational changes of the catalytic subunit.
  Evidence for the pathway: by sequence model
